anthranilate N-benzoyltransferase
Rhea reaction RHEA:21600

Enzyme classification: EC 2.3.1.144, anthranilate N-benzoyltransferase
Equation: anthranilate + benzoyl-CoA = N-benzoylanthranilate + CoA
Left side:
- anthranilate: CHEBI:16567; formula C7H6NO2, charge -1; SMILES Nc1ccccc1C(=O)[O-]
- benzoyl-CoA [benzoyl-CoA(4−)]: CHEBI:57369; formula C28H36N7O17P3S, charge -4; SMILES CC(C)(COP(=O)([O-])OP(=O)([O-])OC[C@H]1O[C@@H](n2cnc3c(N)ncnc32)[C@H](O)[C@@H]1OP(=O)([O-])[O-])[C@@H](O)C(=O)NCCC(=O)NCCSC(=O)c1ccccc1
Right side:
- N-benzoylanthranilate: CHEBI:17331; formula C14H10NO3, charge -1; SMILES O=C(Nc1ccccc1C(=O)[O-])c1ccccc1
- CoA [coenzyme A(4−)]: CHEBI:57287; formula C21H32N7O16P3S, charge -4; SMILES CC(C)(COP(=O)([O-])OP(=O)([O-])OC[C@H]1O[C@@H](n2cnc3c(N)ncnc32)[C@H](O)[C@@H]1OP(=O)([O-])[O-])[C@@H](O)C(=O)NCCC(=O)NCCS
Reaction SMILES (left to right): NC1=C(C(=O)[O-])C=CC=C1.CC(C)(COP(=O)([O-])OP(=O)([O-])OC[C@H]1O[C@@H](N2C=NC3=C2N=CN=C3N)[C@H](O)[C@@H]1OP(=O)([O-])[O-])[C@@H](O)C(=O)NCCC(=O)NCCSC(=O)C1=CC=CC=C1>>O=C([O-])C1=C(NC(=O)C2=CC=CC=C2)C=CC=C1.CC(C)(COP(=O)([O-])OP(=O)([O-])OC[C@H]1O[C@@H](N2C=NC3=C2N=CN=C3N)[C@H](O)[C@@H]1OP(=O)([O-])[O-])[C@@H](O)C(=O)NCCC(=O)NCCS
Status: approved, chemically balanced.
Gene Ontology function: GO:0047672 anthranilate N-benzoyltransferase activity
Cross-references: MetaCyc ANTHRANILATE-N-BENZOYLTRANSFERASE-RXN; KEGG R02453

Enzymes curated in Swiss-Prot (3 proteins, 1 organisms):
- Dianthus caryophyllus (Carnation) (Clove pink): HCBT2, Anthranilate N-benzoyltransferase protein 2 (O23917); HCBT3, Anthranilate N-benzoyltransferase protein 3 (O23918); HCBT1, Anthranilate N-benzoyltransferase protein 1 (O24645; experimental; PMID:9426598)

Literature: PMID:9426598, PMID:2817901
